MNXR185957: reaction in the MetaNetX namespace

Reaction: a [glycerolipid]-auricolate (MNXM147943) + CoA (MNXM727276) = auricoloyl-CoA (MNXM148096) + RH (MNXM730255)
Not balanced or not checked.

The same reaction in each source database:
- ModelSEED rxn44829: RH + (11Z,17Z)-14R-hydroxy-icosa-11,17-dienoyl-CoA = CoA + CPD-17399
